Fluphenazine depot
KEGG compound C07956
Also called: Fluphenazine decanoate; Prolixin decanoate

[Properties]
* Formula: C32H44F3N3O2S
* Exact mass: 591.3106
* Mol weight: 591.77

[Classification]
* Prodrugs [br08324.html]

[Comment]
* Same as: D00793

[Cross-references]
* CAS: 5002-47-1
* PubChem: 10157
* ChEBI: 5124
* J-GLOBAL: J13.702B
